A human signalling or metabolic network element (an asterisk marks a variant)

Definition
(VCAM1,OPN,TN,VEGFC/D) -> ITGA9+ITGB1 -> (Adaptor,FAK,Src)

Steps
1. (VCAM1,OPN,TN,VEGFC/D) ((VCAM1, SPP1, (TNC, TNN, TNR, TNXB), (VEGFC, VEGFD))) activates ITGA9+ITGB1.
2. ITGA9+ITGB1 activates (Adaptor,FAK,Src) ((((FLNA, FLNB), (TLN1, TLN2), (ACTN4, ACTN1), PXN, VCL, (FERMT1, FERMT2, FERMT3), (PARVA, PARVB, PARVG), (LIMS1, LIMS2)), PTK2, SRC)).

Genes
- VCAM1; vascular cell adhesion molecule 1 (GeneID 7412)
- SPP1; secreted phosphoprotein 1 (GeneID 6696)
- TNC; tenascin C (GeneID 3371)
- TNN; tenascin N (GeneID 63923)
- TNR; tenascin R (GeneID 7143)
- TNXB; tenascin XB (GeneID 7148)
- VEGFC; vascular endothelial growth factor C (GeneID 7424)
- VEGFD; vascular endothelial growth factor D (GeneID 2277)
- ITGA9; integrin subunit alpha 9 (GeneID 3680)
- ITGB1; integrin subunit beta 1 (GeneID 3688)
- FLNA; filamin A (GeneID 2316)
- FLNB; filamin B (GeneID 2317)
- TLN1; talin 1 (GeneID 7094)
- TLN2; talin 2 (GeneID 83660)
- ACTN4; actinin alpha 4 (GeneID 81)
- ACTN1; actinin alpha 1 (GeneID 87)
- PXN; paxillin (GeneID 5829)
- VCL; vinculin (GeneID 7414)
- FERMT1; FERM domain containing kindlin 1 (GeneID 55612)
- FERMT2; FERM domain containing kindlin 2 (GeneID 10979)
- FERMT3; FERM domain containing kindlin 3 (GeneID 83706)
- PARVA; parvin alpha (GeneID 55742)
- PARVB; parvin beta (GeneID 29780)
- PARVG; parvin gamma (GeneID 64098)
- LIMS1; LIM zinc finger domain containing 1 (GeneID 3987)
- LIMS2; LIM zinc finger domain containing 2 (GeneID 55679)
- PTK2; protein tyrosine kinase 2 (GeneID 5747)
- SRC; SRC proto-oncogene, non-receptor tyrosine kinase (GeneID 6714)

Name of this network: Integrin alpha9beta1 signaling
KEGG network element N01974, Homo sapiens
Type: Reference

Network maps
- Integrin signaling (nt06548)

Pathways
- Integrin signaling (hsa04518)

References
- Goodman SL and Picard M. Integrins as therapeutic targets. Trends Pharmacol Sci 33:405-12 (2012) doi:10.1016/j.tips.2012.04.002
- Takada Y et al. The integrins. Genome Biol 8:215 (2007) doi:10.1186/gb-2007-8-5-215
- Pang X et al. Targeting integrin pathways: mechanisms and advances in therapy. Signal Transduct Target Ther 8:1 (2023) doi:10.1038/s41392-022-01259-6
